Measured equilibrium constants and enthalpies of enzyme-catalysed reactions
(S)-malate(aq) + NAD(aq) + H2O(l) = pyruvate(aq) + NADH(aq) + carbon dioxide(aq)
  Wedding R.T.; Black M.K.; Plant Physiol.; 72 1021 (1983). Method: spectrophotometry. Buffer: N-(acetamido)-2-aminoethanesulfonic acid (0.050 mol dm-3).
  - K' 0.0011, T 298.15 K, pH 6.5, rating C

Thermodynamics of the reactions of malate dehydrogenase (decarboxylating) (EC 1.1.1.39), NIST TECRDB.